Organism: Acetivibrio thermocellus (Hungateiclostridium thermocellum) (Clostridium thermocellum)

Sub-pathway: L-tryptophan from chorismate
Step 1 of 5: Anthranilate synthase component 1, gene trpE, UniProt P14953, EC 4.1.3.27
  chorismate + L-glutamine = anthranilate + pyruvate + L-glutamate + H(+) [RHEA:21732]
  Cofactors: Mg(2+)
  Regulation: Feedback inhibited by tryptophan.
  Function: Part of a heterotetrameric complex that catalyzes the two-step biosynthesis of anthranilate, an intermediate in the biosynthesis of L-tryptophan. In the first step, the glutamine-binding beta subunit (TrpG) of anthranilate synthase (AS) provides the glutamine amidotransferase activity which generates ammonia as a substrate that, along with chorismate, is used in the second step, catalyzed by the large alpha subunit of AS (TrpE) to produce anthranilate. In the absence of TrpG, TrpE can synthesize anthranilate directly from chorismate and high concentrations of ammonia (By similarity).
Step 1 of 5: Anthranilate synthase component 2, gene trpG, UniProt P14952, EC 4.1.3.27
  chorismate + L-glutamine = anthranilate + pyruvate + L-glutamate + H(+) [RHEA:21732]
  Function: Part of a heterotetrameric complex that catalyzes the two-step biosynthesis of anthranilate, an intermediate in the biosynthesis of L-tryptophan. In the first step, the glutamine-binding beta subunit (TrpG) of anthranilate synthase (AS) provides the glutamine amidotransferase activity which generates ammonia as a substrate that, along with chorismate, is used in the second step, catalyzed by the large alpha subunit of AS (TrpE) to produce anthranilate. In the absence of TrpG, TrpE can synthesize anthranilate directly from chorismate and high concentrations of ammonia (By similarity).

Pathway: L-tryptophan biosynthesis (amino-acid biosynthesis) in Acetivibrio thermocellus (Hungateiclostridium thermocellum) (Clostridium thermocellum).
